Text mining of the figure suggests these Homo sapiens genes: PTPRF

Caption: Scheme of the flavonoid pathway leading to synthesis of anthocyanins and PA polymers. Leucocyanidin is a precursor to synthesis of anthocyanins such as cyanidin-3-glucoside but also contributes the extension subunits of the PA polymer. LAR catalyzes reduction of leucocyanidin to catechin and ANR (BANYULS) catalyzes reduction of cyanidin to epicatechin, both of which can form the terminal unit of the PA polymer. FLS, Flavonol synthase.
Paper: Proanthocyanidin Synthesis and Expression of Genes Encoding Leucoanthocyanidin Reductase and Anthocyanidin Reductase in Developing Grape Berries and Grapevine Leaves. Jochen Bogs, et al. Plant Physiol. 2005 Oct;139(2):652-663. PMC1255985, F1
Pathway figure: Scheme of the flavonoid pathway leading to synthesis of anthocyanins and PA polymers
